Relations of Homo sapiens ARRB1 in PhosphoSitePlus, through Pathway Commons

ARRB1 has its phosphorylation controlled by MAPK1 [PMID 10347142, 15456867, 19014372, 19153083, 19413330, 19651622 and 26 more]; MAPK3 [PMID 10347142, 15456867, 19014372, 19153083, 19413330, 19651622 and 26 more]; PRKCA [PMID 24502978].